# CRMP1
Type: protein
Organism: Homo sapiens
Identifier: Q14194
Protein name: Dihydropyrimidinase-related protein 1

Curated causal relations that act on it:
CDK5 (Cyclin-dependent kinase 5) up-regulates CRMP1 by phosphorylation at Thr509 (PVYEVPAtPKYATPA), Ser522 (PAPSAKSsPSKHQPP).
  Evidence (PMID 16611631; Homo sapiens, neuron): In summary, phosphorylation of thr509 of human crmp1 appears to be regulated by two mechanisms; direct phosphorylation by cdk5, or by priming of ser522 by cdk5 followed by sequential phosphorylation of ser518, thr514, and thr509 by gsk3.
  Evidence (PMID 18003833; Homo sapiens, neuron): These findings suggest that sema3a-induced spine development is regulated by phosphorylation of crmp1 by cdk5. Introduction of crmp1-wt, but not crmp1-t509a/s522a, a crmp1 mutant that cannot be phosphorylated by cdk5, rescued the defect in sema3a responsiveness.

GSK3B (Glycogen synthase kinase-3 beta) up-regulates CRMP1 by phosphorylation at Thr514 (PATPKYAtPAPSAKS), Ser518 (KYATPAPsAKSSPSK), Thr509 (PVYEVPAtPKYATPA).
  Evidence (PMID 16611631; Homo sapiens, neuron): Using in vitro kinase assays and pharmacological inhibition of gsk3 as described above for crmp2 and crmp4, it was found that thr509 (and presumably ser518 and thr514) of human crmp1 is phosphorylated by gsk3, following priming of ser522 by cdk5
  Evidence (PMID 16611631; Homo sapiens, neuron): In summary, phosphorylation of thr509 of human crmp1 appears to be regulated by two mechanisms; direct phosphorylation by cdk5, or by priming of ser522 by cdk5 followed by sequential phosphorylation of ser518, thr514, and thr509 by gsk3.